pknF
Mycobacterium tuberculosis, iPTMnet

Note: the organism is that of the substrates

Substrates (phosphorylation sites) (1):
- pknF (serine/threonine-protein kinase PknF): S290 (UniProt); T13 (UniProt); T173 (UniProt); T175 (UniProt); T287 (UniProt); T8 (UniProt); PMID 15967413
